# GD1beta
KEGG glycan G00132
Also called: (Gal)2 (GalNAc)1 (Glc)1 (Neu5Ac)2 (Cer)1

Properties:
Mass: 1272.1 (Cer)
Composition: (Gal)2 (GalNAc)1 (Glc)1 (Neu5Ac)2 (Cer)1

Pathways:
Glycosphingolipid biosynthesis - ganglio series (map00604)
Metabolic pathways (map01100)

Classification:
Lipids > SP  Sphingolipids > SP06 Acidic glycosphingolipids > SP0601 Gangliosides

Cross-references:
GlyTouCan: G41704PA
LIPIDMAPS: LMSP0601GM00
JCGGDB: JCGG-STR007917
